Caption: Chemical structure and biochemical pathway for creatine synthesis. From Kreider and Jung []
Paper: International Society of Sports Nutrition position stand: safety and efficacy of creatine supplementation in exercise, sport, and medicine. Richard B. Kreider, et al. J Int Soc Sports Nutr. 2017;14:18. PMC5469049, F1
Pathway figure: Chemical structure and biochemical pathway for creatine synthesis
